Automatic matches of the figure's words to Homo sapiens gene names (unchecked): JAK2, GRB2, CBL, NF1

Caption: Germline syndromes associated with the Ras signaling pathway.Schematic diagram showing the GM-CSF receptor spanning the phospholipid bilayer. After stimulation with a cytokine, the receptor propagates a signaling cascade through the Ras-MAPK, CBL, and JAK-STAT pathways. Neurofibromin, encoded by the gene NF1 is a negative regulator of the Ras pathway by binding to activated Ras and catalyzing GTP hydrolysis, thereby returning Ras to the inactive GDP-bound state. Overall, 1 in 10,000 individuals are affected with an inherited syndrome that is caused by a mutation in the Ras pathway []. Color coding indicates a specific association between a mutated gene and a syndrome that predisposes children to leukemia. Syndromes include: Noonan syndrome (OMIM 163950); NF1 (OMIM 162200), and CBL syndrome (OMIM 613563). Illustration courtesy of Alessandro Baliani. Copyright © 2013. GDP, guanidine diphosphate; GM-CSF, granulocyte macrophage colony-stimulating factor; GTP, guanidine triphosphate; JAK-STAT, Janus kinase signal transducers and activators of transcription; MAPK, mitogen-activated protein kinase; NF1, neurofibromatosis type 1.
Paper: Genetic predispositions to childhood leukemia. Elliot Stieglitz, et al. Ther Adv Hematol. 2013 Aug;4(4):270-290. PMC3734905, F2
Pathway figure: Germline syndromes associated with the Ras signaling pathway.Schematic diagram showing the GM-CSF receptor spanning the phospholipid bilayer
